Organism: Mus musculus

Components:
Brd1 (Bromodomain-containing protein 1, UniProt G5E8P1)
Meaf6 (Chromatin modification-related protein MEAF6, UniProt Q2VPQ9)
Kat6b (Histone acetyltransferase KAT6B, UniProt Q8BRB7)
Ing5 (Inhibitor of growth protein 5, UniProt Q9D8Y8)

EC: 2.3.1.48
Evidence: biological system reconstruction evidence based on inference from background scientific knowledge used in manual assertion (ECO:0005547)

Complex: MORF2 histone acetyltransferase complex
Complex Portal accession: CPX-805
Also called: MORF HAT complex; Brpf2:Ing5:Kat6b:Meaf6 complex; Brl:Ing5:Kat6b:Meaf6 complex; Brd1:Ing5:Kat6b:Cenp-28 complex; Brd1:Ing5:Kat6b:Eaf6 complex; Brd1:Ing5:Morf:Meaf6 complex; Brd1:Ing5:Myst4:Meaf6 complex; Brd1:Ing5:Moz2:Meaf6 complex; Brd1:Ing5:Kiaa0383:Meaf6 complex

Regulates chromatin modification and structure via histone acetylation. The MORF2 complex is a histone H4-specific acetyltransferase which acetylates free histones H3, H4, H2A and H2B and has been shown to control expression of HOX genes. The complex is a strong co-activator of the RUNX transcription factors, the master regulators of hematopoiesis and is required for the development and maintenance of hematopoietic stem cells.

Properties: The Brd1 subunit acts as a scaffold protein for this complex. The Ing5 subunit has a PHD-type zinc finger that mediates binding to histone H3 methylated at lysine 4 (H3K4me3), which appears to stimulate the activity of this complex. Histone acetylation by Kat6b increases the affinity of the MORF HAT complex for chromatin through binding of the Brd1 bromodomain and Kat6b PHD12 to the acetyllysine modifications, thus creating a positive feedback loop, increasing acetylation of chromatin and up-regulating gene expression.

Gene Ontology: regulation of developmental process (GO:0050793); MOZ/MORF histone acetyltransferase complex (GO:0070776); histone acetyltransferase activity (GO:0004402); regulation of transcription, DNA-templated (GO:0006355); nucleus (GO:0005634); regulation of hemopoiesis (GO:1903706)